Automatic matches of the figure's words to Homo sapiens gene names (unchecked): SAT1, GLS2, DPP4, CDKN1A, SLC7A11, SLC3A2, GPX4, VDAC2, VDAC3

Caption: Schematic diagram of the ferroptosis signaling pathway. The ferroptosis pathway is triggered by several different classes of small molecules, centered on GPX4 and FSP1. Glutathione peroxidase 4 (GPX4) hydrolyzes lipid peroxides to harmless lipid alcohols (-OH). GPX4 requires glutathione (GSH) as a cofactor, which is oxidized by GPX4 (GSSG) and then reduced to GSH by glutathione reductase (GR). GSH synthesis is dependent on cysteine transported by system Xc- (also called SLC7A11). Ferroptosis suppressor protein 1 (FSP1) produces ubiquinol from ubiquinone independently of GSH, and acts as a lipophilic radical scavenger in the membrane, protecting it from ferroptosis. Oxidative phosphorylation (OXPHOS) and tricarboxylic acid (TCA) cycles are required for ferroptosis caused by cystine depletion and system Xc-. p53 acts positively against ferroptosis by promoting SAT1, GLS2, and CDKN1A, and inhibiting DPP4 and SLCA11. It is thought that p53 acts both positively and negatively on ferroptosis.
Paper: Overview of Ferroptosis and Synthetic Lethality Strategies. Yuko Kinowaki, et al. Int J Mol Sci. 2021 Sep;22(17):9271. PMC8430824, F1
Pathway figure: Ferroptosis and Synthetic Lethality Strategies
